MNXR160450: Omega-3 desaturase (18:2(9Z,12Z)/20:5(5Z,8Z,11Z,14Z,17Z))(PC sn-2)

Reaction: Phosphatidylcholine(18:2(9Z,12Z)/20:4(5Z,8Z,11Z,14Z)) + 2 NADH + 2 Ferricytochrome b5 + O2 = Phosphatidylcholine(18:2(9Z,12Z)/20:5(5Z,8Z,11Z,14Z,17Z)) + 2 Ferrocytochrome b5 + 2 NAD(+) + 2 H2O
Not balanced or not checked.

The same reaction in each source database:
- BiGG PCW3DS_LNA_EPA_sn2_c (Omega-3 desaturase (18:2(9Z,12Z)/20:5(5Z,8Z,11Z,14Z,17Z))(PC sn-2)): 2 H2O H2O + 2 Nicotinamide adenine dinucleotide + 2 Ferrocytochrome b5 + Phosphatidylcholine(18:2(9Z,12Z)/20:5(5Z,8Z,11Z,14Z,17Z)) = 2 Nicotinamide adenine dinucleotide - reduced + O2 O2 + 2 Ferricytochrome b5 + Phosphatidylcholine(18:2(9Z,12Z)/20:4(5Z,8Z,11Z,14Z))
